Terpenoid biosynthesis in Isodon eriocalyx (Plectranthus eriocalyx)

Class: Secondary metabolite biosynthesis

Member: Ent-copalyl diphosphate synthase 1, gene CPS1, UniProt G3E4M6, EC 5.5.1.13
  (2E,6E,10E)-geranylgeranyl diphosphate => ent-copalyl diphosphate [RHEA:14841] PMID:22284743
  Cofactors: Mg(2+)
  Function: Involved in the biosynthesis of ent-kaurene diterpenoids natural products such as oridonin, miltiradiene, eriocalyxin B and nezukol, known to exhibit antitumor, anti-inflammatory and antibacterial activities, and in the production of gibberellins phytohormones (PubMed:22284743). Catalyzes the conversion of (2E,6E,10E)-geranylgeranyl diphosphate (GGPP) to ent-copalyl diphosphate (ent-CPP) (PubMed:22284743).
  Evidence for the pathway: experimental (PMID:22284743)
Member: Ent-copalyl diphosphate synthase 2, gene CPS2, UniProt G3E4M4, EC 5.5.1.13
  (2E,6E,10E)-geranylgeranyl diphosphate => ent-copalyl diphosphate [RHEA:14841] PMID:22284743
  Cofactors: Mg(2+)
  Location: Plastid, chloroplast
  Function: Involved in the biosynthesis of ent-kaurene diterpenoids natural products such as oridonin, miltiradiene, eriocalyxin B and nezukol, known to exhibit antitumor, anti-inflammatory and antibacterial activities (PubMed:22284743). Catalyzes the conversion of (2E,6E,10E)-geranylgeranyl diphosphate (GGPP) to ent-copalyl diphosphate (ent-CPP) (PubMed:22284743).
  Evidence for the pathway: experimental (PMID:22284743)
Member: Ent-copalyl diphosphate synthase 3, gene CPS3, UniProt A0A3G1QTU5, EC 5.5.1.13
  (2E,6E,10E)-geranylgeranyl diphosphate => ent-copalyl diphosphate [RHEA:14841] PMID:30496917
  Cofactors: Mg(2+)
  Location: Plastid, chloroplast
  Evidence for the pathway: experimental (PMID:30496917)
Member: Ent-kaurene synthase 1, chloroplastic, gene KS1, UniProt A0A3G1QTS7, EC 4.2.3.19
  ent-copalyl diphosphate => ent-kaur-16-ene + diphosphate [RHEA:22220] PMID:30496917
  Cofactors: Mg(2+)
  Location: Plastid, chloroplast
  Function: Involved in the biosynthesis of ent-kaurene diterpenoids natural products such as oridonin, miltiradiene, eriocalyxin B and nezukol, known to exhibit antitumor, anti-inflammatory and antibacterial activities, and in the production of gibberellins phytohormones (PubMed:30496917). Catalyzes the conversion of ent-copalyl diphosphate (ent-CPP) to ent-kaurene (PubMed:30496917).
  Evidence for the pathway: experimental (PMID:30496917)
Member: Ent-kaurene synthase-like 1, gene KSL1, UniProt A0A3G1QTT3, EC 4.2.3.-
  Cofactors: Mg(2+)
  Location: Plastid, chloroplast
  Function: No detectable products in the presence of CPS2 or CPS3.
  Evidence for the pathway: by similarity
